Relations of Homo sapiens (5Z,8Z,11Z,14Z,17Z)-icosapentaenoyl-CoA(4-) in HumanCyc, through Pathway Commons
The pairs below are inferred automatically from reactions and complexes. Any citations are for those, not for the pair itself.

(5Z,8Z,11Z,14Z,17Z)-icosapentaenoyl-CoA(4-) is used to produce all-cis-5,8,11,14,17-icosapentaenoate.